One subsystem of Published model iRS1597, a genome-scale metabolic model of Arabidopsis thaliana: 35 reactions and 16 genes.
The model file names no subsystems; reactions are grouped by the subsystem or pathway that their identifiers have in BiGG, VMH, KEGG or MetaCyc, so a group may be only a fragment of its pathway.

reaction | equation | compartment | EC | gene rule | PMID
flavonoid,NADPH:oxygen oxidoreductase (3'-hydroxylating) | NADPH + Oxygen + H+ + Apigenin -> H2O + NADP+ + Luteolin | cytoplasm | - | TT7 [AT5G07990] | -
flavan-3-ol:NADP+ oxidoreductase | NADPH + 4 H+ + Pelargonidin -> NADP+ + (-)-Epiafzelechin | cytoplasm | - | BAN [AT1G61720] | -
flavanone lyase (decyclizing) | Butein -> Butin | cytoplasm | - | TT5 [AT3G55120] or AT5G66220 | -
flavonoid,NADPH:oxygen oxidoreductase (3'-hydroxylating) | H2O + NADP+ + Butin -> NADPH + Oxygen + H+ + Liquiritigenin | cytoplasm | - | TT7 [AT5G07990] | -
flavanone lyase (decyclizing) | Liquiritigenin <-> Isoliquiritigenin | cytoplasm | - | TT5 [AT3G55120] or AT5G66220 | -
flavanone,2-oxoglutarate:oxygen oxidoreductase (3-hydroxylating) | Oxygen + 2-Oxoglutarate + Liquiritigenin -> CO2 + Succinate + Garbanzol | cytoplasm | - | F3H [AT3G51240] | -
leucocyanidin,2-oxoglutarate:oxygen oxidoreductase | H2O + CO2 + Succinate + 3 H+ + Pelargonidin -> Oxygen + 2-Oxoglutarate + cis-3,4-Leucopelargonidin | cytoplasm | - | AT4G22870 or LDOX [AT4G22880] | -
leucocyanidin,2-oxoglutarate:oxygen oxidoreductase | Oxygen + 2-Oxoglutarate + Leucocyanidin -> H2O + CO2 + Succinate + 3 H+ + Cyanidin | cytoplasm | - | AT4G22870 or LDOX [AT4G22880] | -
dihydroflavonol,2-oxoglutarate:oxygen oxidoreductase | H2O + CO2 + Succinate + H+ + Myricetin -> Oxygen + 2-Oxoglutarate + Dihydromyricetin | cytoplasm | - | FLS1 [AT5G08640] and FLS3 [AT5G63590] | -
flavanone,2-oxoglutarate:oxygen oxidoreductase (3-hydroxylating) | Oxygen + 2-Oxoglutarate + Eriodictyol -> CO2 + Succinate + Taxifolin | cytoplasm | - | F3H [AT3G51240] | -
leucocyanidin:NADP+ 4-oxidoreductase | NADPH + H+ + Taxifolin -> NADP+ + Leucocyanidin | cytoplasm | - | DFR [AT5G42800] | -
leucocyanidin,2-oxoglutarate:oxygen oxidoreductase | Oxygen + 2-Oxoglutarate + Leucocyanidin -> H2O + CO2 + Succinate + Taxifolin | cytoplasm | - | AT4G22870 or LDOX [AT4G22880] | -
flavanone,2-oxoglutarate:oxygen oxidoreductase (3-hydroxylating) | Oxygen + 2-Oxoglutarate + Pentahydroxyflavanone -> CO2 + Succinate + Dihydromyricetin | cytoplasm | - | F3H [AT3G51240] | -
leucodelphinidin:NADP+ 4-oxidoreductase | NADPH + H+ + Dihydromyricetin -> NADP+ + Leucodelphinidin | cytoplasm | - | DFR [AT5G42800] | -
leucocyanidin,2-oxoglutarate:oxygen oxidoreductase | 28 Oxygen + 28 2-Oxoglutarate + 32 Leucodelphinidin -> 28 H2O + 28 CO2 + 43 Succinate + 80 H+ + 28 Delphinidin | cytoplasm | - | AT4G22870 or LDOX [AT4G22880] | -
flavan-3-ol:NADP+ oxidoreductase | NADPH + 4 H+ + Delphinidin -> NADP+ + (-)-Epigallocatechin | cytoplasm | - | BAN [AT1G61720] | -
leucocyanidin,2-oxoglutarate:oxygen oxidoreductase | Oxygen + 2-Oxoglutarate + cis-3,4-Leucopelargonidin -> H2O + CO2 + Succinate + Dihydrokaempferol | cytoplasm | - | AT4G22870 or LDOX [AT4G22880] | -
cis-3,4-leucopelargonidin:NADP+ 4-oxidoreductase | NADPH + H+ + Dihydrokaempferol -> NADP+ + cis-3,4-Leucopelargonidin | cytoplasm | - | DFR [AT5G42800] | -
flavanone,2-oxoglutarate:oxygen oxidoreductase (3-hydroxylating) | Oxygen + 2-Oxoglutarate + Pinocembrin -> CO2 + Succinate + Pinobanksin | cytoplasm | - | F3H [AT3G51240] | -
dihydroflavonol,2-oxoglutarate:oxygen oxidoreductase | Oxygen + 2-Oxoglutarate + Pinobanksin -> H2O + CO2 + Succinate + Galangin | cytoplasm | - | FLS1 [AT5G08640] and FLS3 [AT5G63590] | -
flavanone,2-oxoglutarate:oxygen oxidoreductase (3-hydroxylating) | Oxygen + 2-Oxoglutarate + Butin -> CO2 + Succinate + Fustin | cytoplasm | - | F3H [AT3G51240] | -
5-deoxyleucocyanidin:NADP+ 4-oxidoreductase | NADPH + H+ + Fustin -> NADP+ + Fisetinidol-4beta-ol | cytoplasm | - | DFR [AT5G42800] | -
flavonoid,NADPH:oxygen oxidoreductase (3'-hydroxylating) | H2O + NADP+ + Fustin -> NADPH + Oxygen + H+ + Garbanzol | cytoplasm | - | TT7 [AT5G07990] | -
5-deoxyleucopelargonidin:NADP+ 4-oxidoreductase | NADPH + H+ + Garbanzol -> NADP+ + 5-Deoxyleucopelargonidin | cytoplasm | - | DFR [AT5G42800] | -
flavan-3-ol:NADP+ oxidoreductase | NADPH + 4 H+ + Cyanidin -> NADP+ + (-)-Epicatechin | cytoplasm | - | BAN [AT1G61720] | -
Malonyl-CoA:4-Coumaroyl-CoA malonyltransferase(cyclizing) | 59 H+ + 31 Malonyl-CoA + 27 p-Coumaroyl-CoA -> 58 CoA + 21 CO2 + 21 Naringenin chalcone | cytoplasm | - | LAP6 [AT1G02050] or TT4 [AT5G13930] | -
flavanone lyase (decyclizing) | Naringenin chalcone -> Naringenin | cytoplasm | - | TT5 [AT3G55120] or AT5G66220 | -
flavonoid,NADPH:oxygen oxidoreductase (3'-hydroxylating); | NADPH + Oxygen + H+ + Naringenin -> H2O + NADP+ + Eriodictyol | cytoplasm | - | - | -
(2S)-flavan-4-ol:NADP+ 4-oxidoreductase; | NADPH + H+ + Eriodictyol -> NADP+ + Luteoforol | cytoplasm | - | - | -
(2S)-flavan-4-ol:NADP+ 4-oxidoreductase; | NADPH + H+ + Naringenin -> NADP+ + Apiforol | cytoplasm | - | - | -
malonyl-CoA:4-coumaroyl-CoA malonyltransferase (cyclizing, reducing) | 21 NADPH + 80 H+ + 31 Malonyl-CoA + 27 p-Coumaroyl-CoA -> 21 H2O + 21 NADP+ + 58 CoA + 21 CO2 + 21 Isoliquiritigenin | cytoplasm | - | AT1G74470 or AT1G75280 or CER10 [AT3G55360] or PRR2 [AT4G13660] | -
malonyl-CoA:cinnamoyl-CoA malonyltransferase (cyclizing) | 35 H+ + 19 Malonyl-CoA + 15 Cinnamoyl-CoA -> 34 CoA + 12 CO2 + 12 Pinocembrin chalcone | cytoplasm | - | LAP6 [AT1G02050] or TT4 [AT5G13930] | -
flavanone lyase (decyclizing) | Pinocembrin chalcone -> Pinocembrin | cytoplasm | - | TT5 [AT3G55120] or AT5G66220 | -
malonyl-CoA:caffeoyl-CoA malonyltransferase (cyclizing) | 8 H+ + 4 Malonyl-CoA + 4 Caffeoyl-CoA -> 8 CoA + 3 CO2 + 3 Eriodictyol chalcone | cytoplasm | - | LAP6 [AT1G02050] or TT4 [AT5G13930] | -
malonyl-CoA:feruloyl-CoA malonyltransferase (cyclizing) | 49 H+ + 29 Malonyl-CoA + 27 Feruloyl-CoA -> 56 CoA + 21 CO2 + 21 Homoeriodictyol chalcone | cytoplasm | - | LAP6 [AT1G02050] or TT4 [AT5G13930] | -

Genes: TT5, AT5G66220, DFR, AT4G22870, LDOX, TT7, FLS1, FLS3, BAN, F3H, LAP6, TT4, AT1G74470, AT1G75280, CER10, PRR2

Subsystem: Flavonoid biosynthesis